Tec-Campos2020 - Azotobacter vinelandii DJ metabolism (BioModels MODEL2204190001): genome-scale metabolic model of Azotobacter vinelandii
Nitrogen fixation is an important metabolic process carried out by microorganisms, which converts molecular nitrogen into inorganic nitrogenous compounds such as ammonia (NH3). These nitrogenous compounds are crucial for biogeochemical cycles and for the synthesis of essential biomolecules, i.e. nucleic acids, amino acids and proteins. Azotobacter vinelandii is a bacterial non-photosynthetic model organism to study aerobic nitrogen fixation (diazotrophy) and hydrogen production. Moreover, the diazotroph can produce biopolymers like alginate and polyhydroxybutyrate (PHB) that have important industrial applications. However, many metabolic processes such as partitioning of carbon and nitrogen metabolism in A. vinelandii remain unknown to date.
Genome-scale metabolic models (M-models) represent reliable tools to unravel and optimize metabolic functions at genome-scale. M-models are mathematical representations that contain information about genes, reactions, metabolites and their associations. M-models can simulate optimal reaction fluxes under a wide variety of conditions using experimentally determined constraints. Here we report on the development of a M-model of the wild type bacterium A. vinelandii DJ (iDT1278) which consists of 2,003 metabolites, 2,469 reactions, and 1,278 genes. We validated the model using high-throughput phenotypic and physiological data, testing 180 carbon sources and 95 nitrogen sources. iDT1278 was able to achieve an accuracy of 89% and 91% for growth with carbon sources and nitrogen source, respectively. This comprehensive M-model will help to comprehend metabolic processes associated with nitrogen fixation, ammonium assimilation, and production of organic nitrogen in an environmentally important microorganism.

The model has 2469 reactions, 2003 metabolites and 1273 genes. Metabolites by compartment: cytosol 1189, periplasm 473, extracellular space 341.

Subsystems (reactions, genes):
- Reactions with no subsystem: 1336, 902
- Transport reactions: 802, 449
- Exchange and demand reactions: 331, 0

Biomass reaction A. vinelandii DJ biomass objective function - core: 0.000691 Manganese [cytosol] + 0.000223 10-Formyltetrahydrofolate [cytosol] + 0.000223 Pyridoxal 5'-phosphate [cytosol] + 0.217448 L-Threonine [cytosol] + 0.000223 Thiamine diphosphate [cytosol] + 0.000323 Nickel [cytosol] + 0.265626 L-Serine [cytosol] + 0.000223 Siroheme [cytosol] + 0.133508 CTP [cytosol] + 0.400993 L-Arginine [cytosol] + 0.001831 Nicotinamide adenine dinucleotide [cytosol] + 0.008675 Magnesium [cytosol] + 0.267095 L-Aspartate [cytosol] + 0.102845 L-Methionine [cytosol] + 0.000223 S-Adenosyl-L-methionine [cytosol] + 0.013013 Ammonium [cytosol] + 0.000341 Zinc [cytosol] + 0.12216 L-Tyrosine [cytosol] + 0.0524199 L-Cysteine [cytosol] + 75.5522 ATP [cytosol] + 0.000223 5,6,7,8-Tetrahydrofolate [cytosol] + 0.063814 Phosphatidylethanolamine (dihexadecanoyl, n-C16:0) [periplasm] + 0.026166 DTTP [cytosol] + 0.0723933 L-Tryptophan [cytosol] + 0.140105 L-Lysine [cytosol] + 0.027017 DCTP [cytosol] + 0.144104 UTP [cytosol] + 0.195193 Potassium [cytosol] + 0.026166 DATP [cytosol] + 2.5e-05 Co2+ [cytosol] + 0.006715 Fe2+ [cytosol] + 0.000447 Nicotinamide adenine dinucleotide phosphate [cytosol] + 0.314529 L-Glutamate [cytosol] + 0.219621 L-Isoleucine [cytosol] + 0.194867 L-Glutamine [cytosol] + 0.007808 Fe3+ [cytosol] + 5.5e-05 Undecaprenyl diphosphate [cytosol] + 0.58302 L-Alanine [cytosol] + 0.177154 L-Phenylalanine [cytosol] + 0.000223 5,10-Methylenetetrahydrofolate [cytosol] + 0.019456 KDO(2)-lipid IV(A) [extracellular space] + 70.0288 H2O [cytosol] + 0.429801 Glycine [cytosol] + 0.000709 Copper [cytosol] + 0.005205 Calcium [cytosol] + 0.005205 Chloride [cytosol] + 0.013894 Two disacharide linked murein units, pentapeptide crosslinked tetrapeptide (A2pm->D-ala) (middle of chain) [periplasm] + 0.000223 Protoheme [cytosol] + 0.000223 2-Octaprenyl-6-hydroxyphenol [cytosol] + 7e-06 Molybdate [cytosol] + 0.11675 L-Histidine [cytosol] + 0.000223 Riboflavin [cytosol] + 0.004338 Sulfate [cytosol] + 0.075214 Phosphatidylethanolamine (dihexadec-9enoyl, n-C16:1) [periplasm] + 2.6e-05 [2Fe-2S] iron-sulfur cluster [cytosol] + 0.215096 GTP [cytosol] + 2e-06 Biotin [cytosol] + 0.336898 L-Valine [cytosol] + 0.261871 L-Proline [cytosol] + 0.000576 Coenzyme A [cytosol] + 0.12657 L-Asparagine [cytosol] + 0.613525 L-Leucine [cytosol] + 0.00026 [4Fe-4S] iron-sulfur cluster [cytosol] + 0.027017 DGTP [cytosol] + 0.000223 Flavin adenine dinucleotide oxidized [cytosol] + 9.8e-05 Succinyl-CoA [cytosol] => 75.3772 H+ [cytosol] + 75.3772 ADP [cytosol] + 75.3732 Phosphate [cytosol] + 0.773903 Diphosphate [cytosol]

Biomass reaction Alginate biomass objective function (Azotobacter) - core - with 75.37 GAM estimate: 0.0004837 Manganese [cytosol] + 0.0001561 10-Formyltetrahydrofolate [cytosol] + 0.0001561 Pyridoxal 5'-phosphate [cytosol] + 0.152213 L-Threonine [cytosol] + 0.0001561 Thiamine diphosphate [cytosol] + 0.0002261 Nickel [cytosol] + 0.185938 L-Serine [cytosol] + 0.0001561 Siroheme [cytosol] + 0.0934556 CTP [cytosol] + 0.280695 L-Arginine [cytosol] + 0.0012817 Nicotinamide adenine dinucleotide [cytosol] + 0.0060725 Magnesium [cytosol] + 0.186967 L-Aspartate [cytosol] + 0.0719913 L-Methionine [cytosol] + 0.0001561 S-Adenosyl-L-methionine [cytosol] + 0.0091091 Ammonium [cytosol] + 0.0002387 Zinc [cytosol] + 0.0855118 L-Tyrosine [cytosol] + 0.0366939 L-Cysteine [cytosol] + 75.5522 ATP [cytosol] + 0.0001561 5,6,7,8-Tetrahydrofolate [cytosol] + 0.0446698 Phosphatidylethanolamine (dihexadecanoyl, n-C16:0) [periplasm] + 0.0183162 DTTP [cytosol] + 0.0506753 L-Tryptophan [cytosol] + 0.0980735 L-Lysine [cytosol] + 0.0189119 DCTP [cytosol] + 0.100873 UTP [cytosol] + 0.136635 Potassium [cytosol] + 0.0183162 DATP [cytosol] + 1.75e-05 Co2+ [cytosol] + 0.0047005 Fe2+ [cytosol] + 0.0003129 Nicotinamide adenine dinucleotide phosphate [cytosol] + 0.22017 L-Glutamate [cytosol] + 0.153735 L-Isoleucine [cytosol] + 0.136407 L-Glutamine [cytosol] + 0.0054656 Fe3+ [cytosol] + 3.85e-05 Undecaprenyl diphosphate [cytosol] + 0.408114 L-Alanine [cytosol] + 0.124008 L-Phenylalanine [cytosol] + 0.0001561 5,10-Methylenetetrahydrofolate [cytosol] + 0.0136192 KDO(2)-lipid IV(A) [extracellular space] + 70.0288 H2O [cytosol] + 0.30086 Glycine [cytosol] + 0.0004963 Copper [cytosol] + 0.0036435 Calcium [cytosol] + 0.0036435 Chloride [cytosol] + 0.0097258 Two disacharide linked murein units, pentapeptide crosslinked tetrapeptide (A2pm->D-ala) (middle of chain) [periplasm] + 0.0001561 Protoheme [cytosol] + 0.0001561 2-Octaprenyl-6-hydroxyphenol [cytosol] + 4.9e-06 Molybdate [cytosol] + 0.0817252 L-Histidine [cytosol] + 0.0001561 Riboflavin [cytosol] + 0.0030366 Sulfate [cytosol] + 0.0526498 Phosphatidylethanolamine (dihexadec-9enoyl, n-C16:1) [periplasm] + 1.82e-05 [2Fe-2S] iron-sulfur cluster [cytosol] + 0.150567 GTP [cytosol] + 1.4e-06 Biotin [cytosol] + 0.235828 L-Valine [cytosol] + 0.18331 L-Proline [cytosol] + 0.0004032 Coenzyme A [cytosol] + 0.088599 L-Asparagine [cytosol] + 0.429467 L-Leucine [cytosol] + 0.000182 [4Fe-4S] iron-sulfur cluster [cytosol] + 0.0189119 DGTP [cytosol] + 0.0001561 Flavin adenine dinucleotide oxidized [cytosol] + 6.86e-05 Succinyl-CoA [cytosol] + 1.71429 Alginate [extracellular space] => 75.3772 H+ [cytosol] + 75.3772 ADP [cytosol] + 52.7613 Phosphate [cytosol] + 0.773903 Diphosphate [cytosol]